Pentetic Acid
Bos taurus, Comparative Toxicogenomics Database, MeSH D004369

Interactions in context:
- Pentetic Acid inhibits the reaction [Penicillamine results in decreased activity of CAT protein] (PMID 35191669)
